VTRNA1-3 (Homo sapiens): relations recorded in Comparative Toxicogenomics Database

VTRNA1-3 is affected by BKM120 [PMID 36139627]; Lactic Acid [PMID 30851411]; aflatoxin B1 [PMID 27153756]; benzo[a]pyrene [PMID 27901495, 32234424]; bisphenol A [PMID 31715268]; methylisothiazolinone [PMID 31629900]; sotorasib [PMID 36139627]; trametinib [PMID 36139627].